Organism: Homo sapiens
Cofactors: Magnesium
EC: 3.6.1.22

Function
Hydrolyzes NAD(P)H to NMNH and AMP (2',5'-ADP), and diadenosine diphosphate to AMP. Has also activity towards NAD(P)(+), ADP-ribose and diadenosine triphosphate. May act to regulate the concentration of peroxisomal nicotinamide nucleotide cofactors required for oxidative metabolism in this organelle.

Reactions catalysed
NAD + Water => Nicotinamide ribotide + Adenosine monophosphate
Nicotinic acid adenine dinucleotide + Water => Nicotinic acid mononucleotide + Adenosine monophosphate
Nicotinic acid adenine dinucleotide + Water => 2 Nicotinic acid mononucleotide

Enzyme or complex: Peroxisomal NADH pyrophosphatase NUDT12 (NUDT12, UniProt Q9BQG2)